# Ric-8A G(o) alpha-1 subunit complex

Organism: Rattus norvegicus
Source: CORUM
Purification: two hybrid; cosedimentation
Reference: PMID 12509430

Subunits (2):
- Ric8a (RIC8 guanine nucleotide exchange factor A): Synembryn-A
- Gnao1 (G protein subunit alpha o1): Guanine nucleotide-binding protein G

